Organism: Homo sapiens

Regulation collected from pathway and interaction resources:
1. AR (Androgen receptor) regulates transcription of [this gene product] [HTRIdb; PMID 20610535]
2. FOXP3 (Forkhead box protein P3) regulates transcription of [this gene product] [HTRIdb; PMID 20554955]
3. Transcription factors without a cited paper, each regulates transcription of [this gene product]: E2F2 [JASPAR, RegNetwork, TRED, DoRothEA confidence C]

Intercellular roles and location: intracellular

Target: DOCK9
Identifier: Q9BZ29
Protein name: Dedicator of cytokinesis protein 9